1-aminopyrene
Danio rerio, Comparative Toxicogenomics Database, MeSH C004482

1-aminopyrene results in increased expression of mRNA:
- cyp1a (PMID 28186253)

1-aminopyrene results in increased expression of protein:
- cyp1a (PMID 29094189)

Interactions in context:
- 1-aminopyrene binds to and results in increased activity of AHR1A protein (PMID 28186253)
- 1-aminopyrene binds to and results in increased activity of AHR1B protein (PMID 28186253)
- 1-aminopyrene binds to and results in increased activity of AHR2 protein (PMID 28186253)

Effects on cell and tissue processes:
- [1-aminopyrene affects larval development] which affects axis specification, in Body Regions (PMID 29094189)
- [1-aminopyrene affects larval development] which affects brain development, in Body Regions (PMID 29094189)
- 1-aminopyrene affects chemosensory behavior, in Embryo, Nonmammalian (PMID 29094189)
- [1-aminopyrene affects larval behavior] which affects chemosensory behavior (PMID 29094189)
- 1-aminopyrene affects embryo development, in Embryo, Nonmammalian (PMID 29094189)
- [1-aminopyrene affects larval development] which affects eye development, in Body Regions (PMID 29094189)
- 1-aminopyrene affects larval behavior (PMID 29094189)
- [1-aminopyrene affects larval behavior] which affects optomotor response (PMID 29094189)
- 1-aminopyrene affects larval development, in Yolk Sac (PMID 29094189)
- 1-aminopyrene affects larval development, in Body Regions (PMID 29094189)
- 1-aminopyrene affects larval development, in Jaw (PMID 29094189)
- [1-aminopyrene affects larval development] which affects pectoral fin development, in Body Regions (PMID 29094189)
- [1-aminopyrene affects larval development] which affects pericardium development, in Body Regions (PMID 29094189)
- [1-aminopyrene affects larval development] which affects pigmentation, in Body Regions (PMID 29094189)
- [1-aminopyrene affects larval development] which affects somite development, in Body Regions (PMID 29094189)
- [1-aminopyrene affects larval development] which affects thigmotaxis, in Body Regions (PMID 29094189)
- 1-aminopyrene affects optomotor response, in Embryo, Nonmammalian (PMID 29094189)
- 1-aminopyrene affects regulation of embryonic development, in Embryo, Nonmammalian (PMID 28186253)
